Organism: Homo sapiens
Source: PhosphoSitePlus regulatory sites

Modified sites with a known effect (4):
- S5 phosphorylation: ___MDETsPLVSPER | process: endocytosis, inhibited | PMID 37314927
- S9 phosphorylation: DETSPLVsPERAQPP | process: endocytosis, inhibited | PMID 37314927
- S47 phosphorylation: AAAGSGPsPPGSPGH | function: molecular association, regulation | process: endocytosis, inhibited | protein binding: BRSK1 (induced); VACAMKL (induced); TRIM3 (induced); CENTG1 (induced) | PMID 37314927
- S51 phosphorylation: SGPSPPGsPGHDRER | function: molecular association, regulation | process: endocytosis, inhibited | protein binding: BRSK1 (induced); VACAMKL (induced); TRIM3 (induced); CENTG1 (induced) | PMID 37314927

Protein: PI4K2A (phosphatidylinositol 4-kinase type 2 alpha)
Protein type: EC 2.7.1.67; Kinase, lipid; Motility/polarity/chemotaxis
UniProt: Q9BTU6
